Biotransformation rule bt0417: 3-Methyl-cis,cis-muconate -> 4-Methyl-3-oxoadipate (EAWAG-BBD)

Aerobic Likelihood: Likely
EAWAG-BBD Reaction(s):
Not found
Comments:
This rule handles the 3-methyl-cis,cis-muconate pathway including lactonization, methyl isomerization, and hydrolysis of the lactone ring to form 4-methyl-3-oxoadipate. Based on Erb et al. (1998).